UPC2 regulon
Candida auris B8441, YEASTRACT+

Systematic name: B9J08_000270
Targets: 6 genes: 0 with DNA binding evidence, 6 with expression evidence, 0 with both
Sign: positive means that the factor raises the gene's expression

RT-qPCR - TF overexpression (indirect evidence; PMID 38206035). Strain JLY0095. Condition: Grown in YPD at 30°C to 1.5 x 10^7 cells/mL. Genes positively regulated (4):
MDR1, MRR1, ERG11, TAC1b

RT-qPCR - TF overexpression (indirect evidence; PMID 39480072). Strain JLY0072. Condition: Grown in YPD at 30°C to 1.5 x 10^7 cells/mL. Genes positively regulated (2):
MDR1, ERG11

RT-qPCR - TF overexpression (indirect evidence; PMID 39480072). Strain JLY0069. Condition: Grown in YPD at 30°C to 1.5 x 10^7 cells/mL. Genes negatively regulated (1):
CDR1

RNA-sequencing - evolved strain with GOF SNPs in TF vs. WT TF in the same evolved strain (WT TF restored) (indirect evidence; PMID 40468551). Strain B11220. Condition: Grown in YPD at 37°C to OD600 of 0.1. Genes positively regulated (1):
AOX2
